MNXR103087: Phosphatidic acid phosphatase (C18:2, C18:1)

Reaction: Diacylglycerol (homo sapiens, C18:2, C18:1) (MNXM146269) + phosphate (MNXM9) = Phosphatidic acid (homo sapiens, C18:2, C18:1) (MNXM147274) + H2O (WATER)
Not balanced or not checked.
Compounds:
- Diacylglycerol (homo sapiens, C18:2, C18:1) (MNXM146269; biggM:dag_hs_18_2_18_1)
- phosphate (MNXM9; chebi:43474), HO4P, charge -2, SMILES [H]OP(=O)([O-])[O-]
- Phosphatidic acid (homo sapiens, C18:2, C18:1) (MNXM147274; biggM:pa_hs_18_2_18_1)
- H2O (WATER; mnx:WATER), H2O, charge 0, SMILES [H]O[H]

The same reaction in each source database:
- BiGG PPAP_18_2_18_1 (Phosphatidic acid phosphatase (C18:2, C18:1)): Phosphate + Diacylglycerol (homo sapiens, C18:2, C18:1) = H2O H2O + Phosphatidic acid (homo sapiens, C18:2, C18:1)
